JURGEN_LED3_STELE-ENDO-CORTEX_ROOT_UP
Arabidopsis thaliana, PlantGSEA

LED 3 (up; stele, endo, cortex) in root tissue cluster (Arabidopsis) (TableS4 PubmedID:15918878)

Collection: Literature

Genes (18):
- AT2G37950 (RING/FYVE/PHD zinc finger superfamily protein)
- PERK14 (Protein kinase superfamily protein)
- AT4G28890 (RING/U-box superfamily protein)
- RAX2 (Duplicated homeodomain-like superfamily protein)
- MYB55 (myb domain protein 55)
- HSF4 (heat shock factor 4)
- B70 (basic helix-loop-helix (bHLH) DNA-binding superfamily protein)
- NF-YB5 (nuclear factor Y, subunit B5)
- MYB74 (myb domain protein 74)
- AT1G03040 (basic helix-loop-helix (bHLH) DNA-binding superfamily protein)
- HRS1 (myb-like transcription factor family protein)
- MYB9 (myb domain protein 9)
- MYB36 (myb domain protein 36)
- HB-7
- VIP1 (VIRE2-interacting protein 1)
- MYB15 (myb domain protein 15)
- MYB40 (myb domain protein 40)
- ERF71 (Integrase-type DNA-binding superfamily protein)
